Glutathione biosynthesis in Vibrio vulnificus (strain CMCP6)

Class: Sulfur metabolism

Sub-pathway: glutathione from L-cysteine and L-glutamate
Step 1 of 2: Glutamate--cysteine ligase, gene gshA (VV1_1606), UniProt Q8DC38, EC 6.3.2.2
  L-cysteine + L-glutamate + ATP = gamma-L-glutamyl-L-cysteine + ADP + phosphate + H(+) [RHEA:13285]
  Evidence for the pathway: by sequence model
Step 2 of 2: Glutathione synthetase, gene gshB (VV1_1530), UniProt Q8DCA9, EC 6.3.2.3
  gamma-L-glutamyl-L-cysteine + glycine + ATP = glutathione + ADP + phosphate + H(+) [RHEA:13557]
  Cofactors: Mg(2+), Mn(2+)
  Evidence for the pathway: by sequence model
